GABBR1 mutation
KEGG variant 2550v1, Homo sapiens
Type: Loss of function
Gene: GABBR1  gamma-aminobutyric acid type B receptor subunit 1 isoform a precursor

Variations
  mutations; OmimVar: 603540

Networks
  Neuroactive ligand signaling (nt06544)

Diseases
  Neurodevelopmental disorder with language delay and variable cognitive abnormalities (H02890)

References
  Cediel ML et al. GABBR1 monoallelic de novo variants linked to neurodevelopmental delay and epilepsy. Am J Hum Genet 109:1885-1893 (2022) PMID:36103875
